EIF5A hypusination in Senecio vernalis (Spring groundsel)

Class: Protein modification

Member: Deoxyhypusine synthase, gene DHS1, UniProt Q9SC14, EC 2.5.1.46
  [eIF5A protein]-L-lysine + spermidine = [eIF5A protein]-deoxyhypusine + propane-1,3-diamine [RHEA:33299]
  Cofactors: NAD(+)
